Possible Homo sapiens genes, matched automatically to the figure's text: CCL21, CXCL2, CXCL3, TNFRSF9, TNFRSF18, TNFRSF14, CCL8, IL10, IL15RA, PPBP, TNFSF10, CXCL11, CCR9, CXCL9, TNFSF13B, CXCR5, CCL17, CXCL10, IL24

Caption: miRNA-mRNA networks generated with Ingenuity Pathway Analysis (IPA) for H37Rv-infected human macrophages. IPA analysis was performed to investigate the connection between the 30 and 37 H37Rv-specific host inflammatory response gene set and miRNAs, respectively. Filters were set to only include experimentally observed or high-confidence-predicted miRNA-mRNA interaction partners. Genes and miRNAs were colored in red or green depending on whether they were upregulated or downregulated (respectively) with respect to their uninfected controls and the shading intensity shows to what degree each miRNA or gene was deregulated. Direct and indirect miRNA-gene interactions are represented with a solid and dotted lines, respectively.
Paper: Integrative Analysis of Human Macrophage Inflammatory Response Related to Mycobacterium tuberculosis Virulence. Pauline Bade, et al. Front Immunol. 2021;12:668060. PMC8284339, F4
Pathway figure: Integrative Analysis of Human Macrophage Inflammatory Response Related to Mycobacterium tuberculosis Virulence
